4-nitrotoluene degradation I

Organisms with evidence: Pseudomonas putida TW3, Pseudomonas sp. NT4
Source: MetaCyc
The source copy stores no step order; order and directions below are inferred from shared metabolites.

Reactions in order:
1. 4-nitrotoluene + oxygen + 2 reduced ferredoxin [iron-sulfur] cluster + 2 H+ => 4-nitrobenzyl alcohol + 2 oxidized ferredoxin [iron-sulfur] cluster + H2O (EC 1.14.15.-; R361-RXN)
   enzyme: 4-nitrotoluene methyl-monooxygenase [Pseudomonas putida], encoded by ntnM (O52643)
2. 4-nitrobenzyl alcohol + oxygen => 4-nitrobenzaldehyde + hydrogen peroxide (EC 1.1.3.-; R362-RXN)
   enzyme: 4-nitrobenzyl alcohol oxidase [Pseudomonas putida], encoded by ntnD (O52645)
3. 4-nitrobenzaldehyde + H2O + NAD+ => 4-nitrobenzoate + NADH + 2 H+ (EC 1.2.1.29; R363-RXN)
   enzyme: 4-nitrobenzaldehyde dehydrogenase (NAD+-linked) [Pseudomonas putida], encoded by ntnC (O52642)

Genes (3): ntnM, ntnD, ntnC

Identifier: P421-PWY
Synonyms: 4-nitrotoluene degradation I,4-nitrotoluene catabolism I
Pathway class: 4-Nitrotoluene Degradation
Expected taxonomic range: Pseudomonadota
References: PMID 8357257, 10809692, 9555884, 7765729, 8245826

Summary:
General Background

Nitroaromatic compounds such as nitrophenols, nitrotoluenes and nitrobenzoates, are used in the synthesis of pesticides, plasticizers, dyes, pharmaceuticals, and explosives. These compounds are contaminants of waste waters, rivers and groundwater, and of the atmosphere [Leuenberger88]. In most cases nitroaromatic compounds are highly toxic to living organisms, and several of them have been listed as priority pollutants by the U.S. Environmental Protection Agency [Callahan79]. 4-nitrotoluene is a precursor to the explosive 2,4,6-trinitrotoluene (TNT), which is a major product of the explosives industry. Many sites are contaminated by TNT and by mono- and dinitrotoluenes [PMID 8245826].

Despite their toxicity, these compounds can be degraded by several microorganisms. These degradation pathways almost always start with the removal or replacement of the nitro group [PMID 7765729]. The mechanisms in which bacteria are able to remove the nitro group can be divided into two broad categories - oxidative and reductive. In oxidative pathways the nitro group is released in the form of nitrite, usually catalyzed by a mono- or di-oxygenase enzymes. For examples, see 2-nitrotoluene degradation and 4-Nitrotoluene Degradation. In reductive pathways the nitro group is reduced via a nitroso intermediate to a hydroxylamino group, and sometime further to an amino group, and is released in the form of ammonia. For examples see 4-nitrotoluene degradation II and 4-nitrobenzoate degradation.

About This Pathway

Pseudomonas putida TW3 can metabolize 4-nitrotoluene via 4-nitrobenzoate to protocatechuate, which is subsequently broken down to central metabolites. The first part of this process (up to 4-nitrobenzoate) is very similar to the process with which P. putida catabolizes toluene via a set of enzymes encoded by the xyl genes, which are present on the TOL plasmid (see the pathway toluene degradation to benzoate). In fact, toluene is an alternative substrate for this pathway.

Three of the genes encoding enzymes in this pathway ( ntnA, ntnM and ntnC) are very similar to the xylAMC genes [PMID 9555884]. However, a fourth gene in this operon, encoding 4-nitrobenzyl alcohol oxidase (ntnB), which was originally similar to the xylB gene, has been disrupted by foreign DNA and lost its functionallity. This function has been replaced in strain TW3 by a novel NAD(P)+-independent alcohol dehydrogenase, which is encoded by ntnD, a gene that bears no resemblence to the xylB gene [PMID 10809692].

An almost identical pathway is found Pseudomonas sp. NT4 [PMID 8357257]. Strains TW3 and 4NT differ only in that the novel 4-nitrobenzyl alcohol dehydrogenase in strain TW3 is not dependent on the cofactors NAD+ or NADP+, whereas the enzyme from strain 4NT (which has no insertion, and thus is almost identical to the benzyl alcohol dehydrogenase XylB from the TOL pathway) is NAD+ dependent.

In this pathway, P. putida retains the nitro group during a sequential oxidation of the methyl group to form 4-nitrobenzoate. The nitro group is subsequently released as ammonia during protocatechuate formation (see the pathway "4-nitrobenzoate degradation").
